# Miox, myo-inositol oxygenase (Mus musculus)

Lipid-related gene in the LIPID MAPS Proteome Database (LMP005421). Gene ID 56727. UniProt Q9QXN5.

Synonyms: 0610009I10Rik; AI314022; Aldrl6; C85427; RSOR
Alternate names: inositol oxygenase; MI oxygenase; aldehyde reductase-like 6; aldehyde reductase 6, renal; renal-specific oxidoreductase; renal-specific oxido-reducatse; aldehyde reductase (aldose reductase)-like 6
Map Location: 15 E3 15
EC Number: 1.13.99.1
Catalytic Activity: Myo-inositol + O(2) = D-glucuronate + H(2)O.
Cofactor: Name=Fe cation; Xref=ChEBI:CHEBI:24875; Evidence={ECO:0000269 PubMed:17012379, ECO:0000269 PubMed:18364358}; Note=Binds 2 iron ions per subunit. {ECO:0000269 PubMed:17012379, ECO:0000269 PubMed:18364358};
Pathway: Polyol metabolism; myo-inositol degradation into D- glucuronate; D-glucuronate from myo-inositol: step 1/1.
Similarity: Belongs to the myo-inositol oxygenase family. {ECO:0000305}.
Subcellular Location: Cytoplasm {ECO:0000250}.
Tissue Specificity: Kidney specific. Renal proximal tubules. {ECO:0000269 PubMed:10944187}.
KEGG pathways: Ascorbate and aldarate metabolism; Inositol phosphate metabolism
GO function: aldo-keto reductase (NADP) activity (IDA); ferric iron binding (ISS); inositol oxygenase activity (ISS); NADP binding (IEA); oxidoreductase activity (TAS); oxidoreductase activity, acting on NAD(P)H (IDA); oxidoreductase activity, acting on single donors with incorporation of molecular oxygen (ISS)
GO process: inositol catabolic process (ISS)
GO component: cytoplasm (IDA); extracellular vesicular exosome (IEA); inclusion body (ISS)
Domains: Aldo/keto reductase, conserved site; Inositol_oxygenase